Organism: Xylella fastidiosa (strain 9a5c)

Sub-pathway: CDP-diacylglycerol from sn-glycerol 3-phosphate
Step 1 of 3: Glycerol-3-phosphate acyltransferase, gene plsB (XF_1031), UniProt Q9PEJ7, EC 2.3.1.15
  sn-glycerol 3-phosphate + an acyl-CoA = a 1-acyl-sn-glycero-3-phosphate + CoA [RHEA:15325]
  Location: Cell inner membrane; Peripheral membrane protein; Cytoplasmic side

Pathway: CDP-diacylglycerol biosynthesis (phospholipid metabolism) in Xylella fastidiosa (strain 9a5c).
